# chorismate lyase (Chorismate--pyruvate lyase, ubiC, UniProt P26602)

Organism: Escherichia coli K-12
EC: 4.1.3.40

## Function
Involved in chorismate lyase activity. Removes the pyruvyl group from chorismate, with concomitant aromatization of the ring, to provide 4- hydroxybenzoate (4HB) for the ubiquinone pathway.

## Reactions catalysed
Chorismate => Pyruvic acid + 4-Hydroxybenzoic acid